Caption: Integration of DNA 5-hmC and transcriptomic profiling in CD4+ T cells from active BU patients highlight the critical role of pathways related to pathogen defense in BU pathogenesis. Functional experiments demonstrate that TUBB4B overexpression promotes Treg response and inhibits Th17 and Th1 responses. (This figure was created using BioRender.com and has been granted a license for publication.)
Paper: DNA 5-Hydroxymethylcytosine Landscape and Transcriptional Profile Highlight the TUBB4B-Mediated Th17/Th1/Treg Imbalance in Behçet's Uveitis. Wanyun Zhang, et al. Invest Ophthalmol Vis Sci. 2025 Aug;66(11). PMC12364008, F7
Pathway figure: Integration of DNA 5-hmC and transcriptomic profiling in CD4+ T cells from active BU patients highlight the critical role of pathways related to pathogen defense in BU pathogenesis
